Organism: Salmonella enteritidis PT4 (strain P125109)

Sub-pathway: NH(3) and pyruvate from D-alanine
Step 1 of 1: D-amino acid dehydrogenase, gene dadA (SEN1234), UniProt B5R2W7, EC 1.4.99.-
  a D-alpha-amino acid + A + H2O = a 2-oxocarboxylate + AH2 + NH4(+) [RHEA:18125]
  Cofactors: FAD
  Function: Oxidative deamination of D-amino acids.

Pathway: D-alanine degradation (amino-acid degradation) in Salmonella enteritidis PT4 (strain P125109).
